EC 4.2.3.140: cis-abienol synthase (BRENDA)
Reaction: (13E)-8alpha-hydroxylabd-13-en-15-yl diphosphate = cis-abienol + diphosphate
Class: Lyases > Carbon-oxygen lyases > Acting on phosphates
Synonyms: AbCAS, AbdiTPS4, CAS, cis-abienol synthase, NtABS, Z-abienol synthase
MetaCyc pathways: cis-abienol biosynthesis

Protein in Abies balsamea: CAS (H8ZM73) [Zerbe 2012, Zedler 2016]
Natural substrates and products in Abies balsamea: (13E)-8alpha-hydroxylabd-13-en-15-yl diphosphate -> cis-abienol + diphosphate [Zedler 2016]
Substrates and products in Abies balsamea: (13E)-8alpha-hydroxylabd-13-en-15-yl diphosphate -> cis-abienol + diphosphate (formation of cis-abienol proceeds via cyclization and hydroxylation at carbon C-8 of a postulated carbocation intermediate in the class II active site, followed by cleavage of the diphosphate group and termination of the reaction sequence without further cyclization in the class I active site) [Zerbe 2012]; using (E,E,E)-geranylgeranyl diphosphate as a substrate AbdiTPS4 shows a unique single-peak product profile, which corresponds to cis-abienol 4 [Zerbe 2012]; bifunctional class I/II enzyme [Zerbe 2012]
Localisation in Abies balsamea: chloroplast [Zerbe 2012]; chloroplast stroma [Zedler 2016]
Source tissue in Abies balsamea: leaf [Zedler 2016]
Variants in Abies balsamea: D402A/D404A (mutation results in complete loss of activity) [Zerbe 2012]; D402A/D404A (monofunctional class II protein variant, complete loss of enzymatic activity with geranylgeranyl diphosphate as substrate) [Zerbe 2012]; D621A (monofunctional class I protein variant, mutant produces trace amounts of copalyl diphosphate plus labda-13-en-8,15-diol) [Zerbe 2012]; lab-scale cultivation and pilot-scale cultivation setup of transgenic cell wall-deficient Chlamydomonas reinhardtii strain TN72-TPS4 recombinantly expressing enzyme TPS4, for establishment of industrial production of abietol, method evaluation, overview [Zedler 2016]
pH optimum in Abies balsamea: 7.2 (assay at) [Zerbe 2012]
Temperature optimum in Abies balsamea: 30 °C (assay at) [Zerbe 2012]
Crystal structure in Abies balsamea: homology modeling based on PDB entry 3p5pA. The active site residues Asp-48, Leu617, Phe696, and Gly723 are potentially important for the specificity [Zerbe 2012]
Cloning in Abies balsamea: recombinantly expressed in Escherichia coli [Zerbe 2012]; gene TPS4, recombinant expression in a cell wall-deficient Chlamydomonas reinhardtii strain TN72-TPS4 in chloroplasts, pilot-scale cultivation setup, method overview [Zedler 2016]
Purification in Abies balsamea: using Ni-NTA chromatography [Zerbe 2012]
Names used in Abies balsamea: AbCAS [Zerbe 2012]; AbdiTPS4 [Zerbe 2012]; CAS [Zerbe 2012]; cis-abienol synthase [Zerbe 2012]; TPS4 [Zedler 2016]

Protein in Nicotiana tabacum: studied in [Sallaud 2012]
Substrates and products in Nicotiana tabacum: (13E)-8alpha-hydroxylabd-13-en-15-yl diphosphate -> cis-abienol + diphosphate [Sallaud 2012]
Function in Nicotiana tabacum: malfunction (ectopic expression of both NtCPS2 encoding a class-II terpene synthase that synthesizes 8-hydroxy-copalyl diphosphate and NtABS, driven by a trichomespecific promoter in transgenic Nicotiana sylvestris confers Z-abienol formation to this species, which does not normally produce it) [Sallaud 2012]
Source tissue in Nicotiana tabacum: trichome (predominantly expressed) [Sallaud 2012]
pH optimum in Nicotiana tabacum: 7.8 (assay at) [Sallaud 2012]
Temperature optimum in Nicotiana tabacum: 32 °C (assay at) [Sallaud 2012]
Names used in Nicotiana tabacum: NtABS [Sallaud 2012]

References:
[Zerbe 2012] Zerbe, P.; Chiang, A.; Yuen, M.; Hamberger, B.; Hamberger, B.; Draper, J.A.; Britton, R.; Bohlmann, J. Bifunctional cis-abienol synthase from Abies balsamea discovered by transcriptome sequencing and its implications for diterpenoid fragrance production (2012), J. Biol. Chem., 287, 12121-12131.
[Sallaud 2012] Sallaud, C.; Giacalone, C.; Toepfer, R.; Goepfert, S.; Bakaher, N.; Roesti, S.; Tissier, A. Characterization of two genes for the biosynthesis of the labdane diterpene Z-abienol in tobacco (Nicotiana tabacum) glandular trichomes (2012), Plant J., 72, 1-17.
[Zedler 2016] Zedler, J.A.; Gangl, D.; Guerra, T.; Santos, E.; Verdelho, V.V.; Robinson, C. Pilot-scale cultivation of wall-deficient transgenic Chlamydomonas reinhardtii strains expressing recombinant proteins in the chloroplast (2016), Appl. Microbiol. Biotechnol., 100, 7061-7070 .